# ribosome assembly protein SQT1
KEGG ortholog K14818
Symbol: SQT1

## Functional classification
  KEGG Orthology (KO) > Brite Hierarchies > Protein families: genetic information processing > Ribosome biogenesis
  Ribosome biogenesis > Eukaryotic type > Pre-60S particles > Export and cytoplasmic maturation factors

## Genes in model organisms
  Saccharomyces cerevisiae (budding yeast): SQT1
  Schizosaccharomyces pombe (fission yeast): sqt1

## Cross-references
  COG: COG2319

## References
  West M et al. Defining the order in which Nmd3p and Rpl10p load onto nascent 60S ribosomal subunits. Mol Cell Biol 25:3802-13 (2005) PMID:15831484
